Organism: Escherichia coli K-12 MG1655
EC: 2.1.3.-
General function: tRNA wobble uridine modification
Specific function: Catalyzes the conversion of 5-methoxyuridine (mo5U) to uridine-5-oxyacetic acid (cmo5U) at position 34 in tRNA. May also participate in the methylation of uridine-5-oxyacetic acid (cmo5U) to uridine-5-oxyacetic acid methyl ester (mcmo5U).

Gene Ontology
Function: methylation; S-adenosylmethionine-dependent methyltransferase activity; tRNA (uracil) methyltransferase activity; tRNA wobble uridine modification

Protein: tRNA (cmo5U34)-methyltransferase (cmoA, b1870, UniProt P76290)